CDKN1/B/C (cyclin-dependent kinase inhibitor type 1B/1C)
Signalling relations curated in SPIKE. Organism: Homo sapiens.

Family with members: CDKN1B, CDKN1C